I79_010476 (Cholesteryl ester transfer protein, G3HIK4), Cricetulus griseus
============================================================

Lipid metabolism enzyme curated in SwissLipids (SLP:000000894). Curated reactions: 2.

1. cholesteryl (9Z-octadecenoate) => cholesteryl (9Z-octadecenoate) (RHEA:43349)
2. 1,2,3-tri-(9Z-octadecenoyl)-glycerol => 1,2,3-tri-(9Z-octadecenoyl)-glycerol (RHEA:43353)